plastoquinol A (cpd29046) in ModelSEED biochemistry

formula C53H84O2, charge 2, mass 753.245

Formed in:
- S-Adenosyl-L-methionine + H+ + 2-demethyl-plastoquinol <=> S-Adenosyl-homocysteine + plastoquinol A (rxn28962)
- 2 H+ + S-Dihydroorotate + Plastoquinone A <=> Orotate + plastoquinol A (rxn37587, EC 1.3.5.2)
- 2 H+ + D-Lactate + Plastoquinone A <=> Pyruvate + plastoquinol A (rxn37593, EC 1.1.-.-)
- 2 H+ + L-Malate + Plastoquinone A <=> Oxaloacetate + plastoquinol A (rxn37602, EC 1.1.5.4)
- 2 H2O + 4 H+ + 2 Plastoquinone A + 4 hn <=> O2 + 2 plastoquinol A (rxn37614, EC 1.10.3.9)
- 4 H+ + 15-cis-Phytoene + 2 Plastoquinone A <=> 9,15,9'-tricis-zeta-Carotene + 2 plastoquinol A (rxn37616, EC 1.3.5.5)
- 2 H+ + Plastoquinone A + 9,9'-Di-cis-zeta-carotene <=> 7,9,9'-tricis-Neurosporene + plastoquinol A (rxn37617, EC 1.3.5.6)
- 2 H+ + Plastoquinone A + 7,9,9'-tricis-Neurosporene <=> 7,9,7',9'-Tetra-cis-lycopene + plastoquinol A (rxn37619, EC 1.3.5.6)
- 2 H+ + 15-cis-Phytoene + Plastoquinone A <=> 15,9'-dicis-Phytofluene + plastoquinol A (rxn37621, EC 1.3.5.5)
- 2 H+ + Plastoquinone A + 15,9'-dicis-Phytofluene <=> 9,15,9'-tricis-zeta-Carotene + plastoquinol A (rxn37622, EC 1.3.5.5)
- NADPH + 3 H+ + Plastoquinone A <=> NADP + plastoquinol A (rxn37623, EC 1.6.5.2)
- NADH + 3 H+ + Plastoquinone A <=> NAD + plastoquinol A (rxn37624, EC 1.6.5.2)
- 2 H+ + Glycerol-3-phosphate + Plastoquinone A <=> Glycerone-phosphate + plastoquinol A (rxn37633, EC 1.1.5.3)
Consumed in:
- Acceptor + plastoquinol A <=> Plastoquinone A + Donor-H2 (rxn28961)
- 2 Oxidized-Plastocyanins + plastoquinol A <=> 4 H+ + Plastoquinone A + 2 Plastocyanin-Reduced (rxn37613, EC 1.10.9.1)